YLR294C (SGD:S000004285)
GO-CAM causal activity model. Organism: Saccharomyces cerevisiae S288C.

Annotated activities:
- YLR294C has no recorded molecular function [no data found: GO_REF:0000015]
- YLR294C acts in cellular respiration [expression pattern: PMID 10586881]
Other statements:
- YLR294C has no recorded location [no data found: GO_REF:0000015]